CAT2, carnitine O-acetyltransferase CAT2 (Saccharomyces cerevisiae S288c)

Lipid-related gene in the LIPID MAPS Proteome Database (LMP007160). Gene ID 854965. UniProt P32796.

Synonyms: YCAT
Alternate names: carnitine O-acetyltransferase CAT2
EC Number: 2.3.1.7
Catalytic Activity: Acetyl-CoA + carnitine = CoA + O- acetylcarnitine.
Function: Carnitine acetylase is specific for short chain fatty acids. Carnitine acetylase seems to affect the flux through the pyruvate dehydrogenase complex. It may be involved as well in the transport of acetyl-CoA into mitochondria.
Induction: By ethanol. Repressed by galactose.
Similarity: Belongs to the carnitine/choline acetyltransferase family. {ECO:0000305}.
Subcellular Location: Isoform Mitochondrial: Mitochondrion inner membrane; Peripheral membrane protein; Matrix side.
Subcellular Location: Isoform Peroxisomal: Peroxisome.
KEGG pathways: Peroxisome
BioCyc pathways: carnitine shuttle
Reactome pathways: Beta-oxidation of very long chain fatty acids; Synthesis of PC
GO function: carnitine O-acetyltransferase activity (IMP)
GO process: carnitine metabolic process (IMP); fatty acid metabolic process (IEA); transport (IEA)
GO component: mitochondrial inner membrane (IEA); mitochondrion (IDA); peroxisome (IDA)
Domains: Acyltransferase ChoActase/COT/CPT